EC 4.1.1.1: pyruvate decarboxylase (BRENDA) (part 2 of 7)
Reaction: a 2-oxo carboxylate = an aldehyde + CO2

Wang, J.; Golbik, R.; Seliger, B.; Spinka, M.; Tittmann, K.; Hubner, G.; Jordan, F. Consequences of a modified putative substrate-activation site on catalysis by yeast pyruvate decarboxylase (2001), Biochemistry, 40, 1755-1763.
Organisms: Saccharomyces cerevisiae, Zymomonas mobilis
Reaction and mechanism: a 2-oxo carboxylate = an aldehyde + CO2 (catalytic mechanism) [Saccharomyces cerevisiae]
Natural substrates and products: pyruvate => acetaldehyde + CO2 [Saccharomyces cerevisiae]
Substrates and products: pyruvate => acetaldehyde + CO2 (catalytic mechanism) [Saccharomyces cerevisiae]; pyruvate -> acetaldehyde + CO2 (H113 is involved in substrate binding and mediates the opening and closing of the active site by ion pairing with the carboxyl group of pyruvate) [Zymomonas mobilis]
Cofactors: thiamine diphosphate (requirement, mode of active site binding) [Saccharomyces cerevisiae]
Activators (+): not activated by the substrate pyruvate [Zymomonas mobilis]; Pyruvamide (artificial activator) [Saccharomyces cerevisiae]; pyruvate (hysteretic substrate activation, Cys-221 binds pyruvate to transmit the information to H-92, E-91, W-412, G-413 and finally to the active center thiamine diphosphate) [Saccharomyces cerevisiae]
KM: kinetic data [Saccharomyces cerevisiae]
kcat: 2.5 s-1 for pyruvate (pH 6, 4°C, C221A/C222A double mutant PDC) [Saccharomyces cerevisiae]; 10 s-1 for pyruvate (pH 6, 4°C, wild-type PDC) [Saccharomyces cerevisiae]; 15 s-1 for pyruvate (pH 6, 30°C, C221A/C222A double mutant PDC) [Saccharomyces cerevisiae]; 120 s-1 for pyruvate [Zymomonas mobilis]
Specific activity: 45-50 µmol/min/mg (pH 6, 25°C, wild-type PDC) [Saccharomyces cerevisiae]; 120 µmol/min/mg [Zymomonas mobilis]; 515 µmol/min/mg (pH 6, 25°C, C221A/C222A double mutant PDC) [Saccharomyces cerevisiae]
Variants: C221A/C222A (active double mutant without substrate activation, effect of modified substrate-activation site on catalysis, kinetic properties) [Saccharomyces cerevisiae]; C221S (mutant with abolished activation and reduced Hill coefficient) [Saccharomyces cerevisiae]
pH optimum: 6 (assay at) [Saccharomyces cerevisiae]
Temperature optimum: 25 °C (assay at) [Saccharomyces cerevisiae]
Temperature range: 4-30 °C (enzyme is 6times more active at 30°C than at 4°C) [Saccharomyces cerevisiae]
Purification: wild-type PDC and C221A/C222A double mutant [Saccharomyces cerevisiae]
Names used: YPDC [Saccharomyces cerevisiae]; ZmPDC [Zymomonas mobilis]

Sergienko, E.A.; Jordan, F. Catalytic acid-base groups in yeast pyruvate decarboxylase. 2. Insights into the specific roles of D28 and E477 from the rates and stereospecificity of formation of carboligase side products (2001), Biochemistry, 40, 7369-7381.
Organisms: Saccharomyces cerevisiae
Reaction and mechanism: a 2-oxo carboxylate = an aldehyde + CO2 (catalytic mechanism, catalyzes the carboligation of 2 aldehydes as side reaction, mechanism)
Natural substrates and products: pyruvate => acetaldehyde + CO2 (penultimate step of alcohol fermentation)
Substrates and products: catalyzes also carboligase reactions in which the central enamine intermediate reacts with acetaldehyde or pyruvate, instead of the usual proton electrophile, resulting in the formation of acetoin and acetolactate, respectively, typically 1% of the total reaction, stereochemistry of products; pyruvate => acetaldehyde + CO2 (catalytic mechanism, acetaldehyde is produced by protonation of the key C2alpha-carbanion/enamine intermediate)
Cofactors: thiamine diphosphate
Metals and ions: Mg2+ (cofactor)
Inhibitors (-): pyruvate (substrate inhibition at high concentrations)
Ki: 1.45 mM for pyruvate (pH 6, D28N mutant YPDC); 3.04 mM for pyruvate (pH 6, D28A mutant YPDC); 136 mM for pyruvate (pH 6, E477Q mutant YPDC); 433 mM for pyruvate (pH 6, wild-type YPDC)
KM: kinetic parameters for carboligase reactions of wild-type and mutant YPDC
kcat: kinetic parameters for carboligase reactions of wild-type and mutant YPDC
Specific activity: carboligase reaction, wild-type and mutant YPDC, at different pH values; 0.02-0.03 µmol/min/mg (pH 6, 20°C, D28A mutant YPDC); 0.04-0.07 µmol/min/mg (pH 6, 20°C, D28N mutant YPDC); 0.1-0.15 µmol/min/mg (pH 6, 20°C, E477Q mutant YPDC); 40-45 µmol/min/mg (pH 6, 20°C, wild-type YPDC)
Variants: D28A (lower catalytic efficiency in acetaldehyde formation, study of the effect of the active site mutation on the carboligase reaction); D28N (lower catalytic efficiency in acetaldehyde formation, study of the effect of the active site mutation on the carboligase reaction, higher acetoin formation than by wild-type YPDC); E477Q (lower catalytic efficiency in acetaldehyde formation, study of the effect of the active site mutation on the carboligase reaction, higher acetoin formation than by wild-type YPDC); H114F (active site mutant); H115F (active site mutant)
Subunits: homotetramer
pH optimum: 6 (assay at)
pH range: 7 (wild-type YPDC forms more acetaldehyde at higher pH, followed by a decrease above pH 7)
Temperature optimum: 25 °C (assay at)
Cloning: overexpression of wild-type and mutant YPDC in Escherichia coli BL21
Names used: YPDC

Sergienko, E.A.; Jordan, F. Catalytic acid-base groups in yeast pyruvate decarboxylase. 3. A steady-state kinetic model consistent with the behavior of both wild-type and variant enzymes at all relevant pH values (2001), Biochemistry, 40, 7382-7403.
Organisms: Saccharomyces cerevisiae
Reaction and mechanism: a 2-oxo carboxylate = an aldehyde + CO2 (mechanism, catalyzes carboligation as side reaction)
Natural substrates and products: pyruvate -> acetaldehyde + CO2
Substrates and products: enzyme catalyzes also a carboligation as side reaction producing acetoin and acetolactate, mechanism, not: pyruvamide; pyruvate => acetaldehyde + CO2 (detailed mechanism with roles for the active center acid-base groups D28, E477, H114 and H115, catalytic cycle, mechanistic model of the reaction, alternating sites model)
Cofactors: thiamine diphosphate (requirement, bound at the interface created by 2 subunits that form a tight dimer, mode of binding)
Metals and ions: Mg2+ (cofactor, requirement)
Activators (+): Pyruvamide (activation mechanism, binds only at the regulatory site, but with lower affinity than does pyruvate); pyruvate (allosteric substrate activation, activation mechanism)
Inhibitors (-): pyruvate (modest substrate inhibition at high concentrations)
Ki: 3.75 mM for pyruvate (D28A mutant YPDC); 112.2 mM for pyruvate (pH 6, E477Q mutant YPDC)
KM: kinetic model, kinetic data
Variants: C221A (mutant lacking the binding site for the regulatory pyruvate molecule with 25% of wild-type activity at pH 6); C221D (mutant with nearly wild-type activity, hyperbolic kinetics); C221E (mutant with nearly wild-type activity, hyperbolic kinetics); C221S (mutant lacking the binding site for the regulatory pyruvate molecule with 25% of wild-type activity at pH 6); D28A (active site mutant, kinetic properties, effect of the mutation on the activation/inhibition properties of pyruvate); D28N (active site mutant, kinetic properties, effect of the mutation on the activation/inhibition properties of pyruvate); E477Q (active site mutant, kinetic properties, effect of the mutation on the activation/inhibition properties of pyruvate); E51D (mutant with 50% of wild-type acetaldehyde producing activity); H114F (active site mutant); H115F (active site mutant)
Subunits: homotetramer (dimer of dimers, the minimal catalytic unit is the dimer with its active sites are not acting independently of one another, alternating sites model)
pH optimum: 5.8-6 (wild-type YPDC)
pH range: 5.5-7.2 (nearly identical Vmax values in the pH range, wild-type YPDC)
Names used: YPDC

Sergienko, E.A.; Jordan, F. New model for activation of yeast pyruvate decarboxylase by substrate consistent with the alternating sites mechanism: demonstration of the existence of two active forms of the enzyme (2002), Biochemistry, 41, 3952-3967.
Organisms: Saccharomyces cerevisiae
Reaction and mechanism: a 2-oxo carboxylate = an aldehyde + CO2 (catalytic and kinetic mechanism, catalyzes carboligation as side reaction)
Natural substrates and products: pyruvate -> acetaldehyde + CO2
Substrates and products: enzyme catalyzes a carboligase reaction as side reaction forming acetoin and acetolactate; pyruvate => acetaldehyde + CO2 (detailed mechanism, catalytic cycle, alternating sites mechanism based on tight communication between active sites of the functional dimer, with the ionizable residues D28, E477 and H115 likely to be important in creating this communication, enzyme exists in three conformations, one inactive and two active forms, enzyme structure)
Cofactors: thiamine diphosphate (requirement, cofactor is located between the alpha and the gamma domains)
Metals and ions: Mg2+ (cofactor, requirement)
Activators (+): Pyruvamide (activates, pyruvate and pyruvamide have different activation pathways with distinct binding sites); pyruvate (allosteric substrate activation, alternating sites mechanism, random binding of pyruvate in the regulatory and active site, regulatory pyruvate is first bound to C-221 on the beta domain, binding generates a signal which is transmitted to the thiamine diphosphate cofactor, signal pathway, study of the pH-dependence of activation, two-step phenomenological model of activation, kinetics, pyruvate and pyruvamide have different activation pathways with distinct binding sites)
Inhibitors (-): pyruvate
KM: kinetic model, Km values for different conformations of wild-type enzyme at different pH values between pH 4.5 and 6.5
kcat: kinetic model, kcat values for different conformations of wild-type enzyme at different pH values between pH 4.5 and 6.5
Variants: E477Q (active site mutant, kinetics, activation study of mutant enzyme)
Subunits: homotetramer (dimer of dimers, minimal catalytic unit is a functional dimer)
Purification: YPDC variants
Names used: YPDC

Wei, W.; Liu, M.; Jordan, F. Solvent kinetic isotope effects monitor changes in hydrogen bonding at the active center of yeast pyruvate decarboxylase concomitant with substrate activation: the substituent at position 221 can control the state of activation (2002), Biochemistry, 41, 451-461.
Organisms: Saccharomyces cerevisiae
Reaction and mechanism: a 2-oxo carboxylate = an aldehyde + CO2 (mechanism)
Natural substrates and products: pyruvate -> acetaldehyde + CO2
Substrates and products: pyruvate => acetaldehyde + CO2 (mechanism)
Cofactors: thiamine diphosphate (requirement, active center, at the interface of the alpha and gamma domains)
Activators (+): Pyruvamide (activates); pyruvate (substrate activation, interaction of pyruvate with residue C221 provides the trigger, transmitting the information along the C221 to H92 to E91 to W412 to G413 pathway to the 4-amino nitrogen of the thiamine diphosphate cofactor, changes in hydrogen bonding at the active center as a result of substrate activation, mechanism)
Inhibitors (-): Pyruvamide (inhibits at high concentrations)
KM: pH-dependent kinetic data of wild-type, C221E/C222A and C221A/C222A double mutant YPDC
kcat: kcat values of wild-type, C221E/C222A and C221A/C222A double mutant YPDC at different pH values between pH 5 and 7.2; 0.99 s-1 for pyruvate (pH 6, 25°C, C221E/C222A double mutant YPDC); 3.8 s-1 for pyruvate (pH 6, 25°C, C221D/C222A double mutant YPDC)
Variants: C221A (active mutant with reduced Hill coefficient of 1); C221A/C222A (active double mutant, effect on transition states); C221D/C222A (double mutant with 70% of wild-type activity, but reduced Hill coefficient of 1, no substrate activation, effect on transition states, kinetics); C221E/C222A (double mutant with 70% of wild-type activity, but reduced Hill coefficient of 1, no substrate activation, effect on transition states, kinetics); C221S (active mutant with reduced Hill coefficient of 0.8-0.9)
Subunits: x * 60000, about, SDS-PAGE, x * 61486, calculated from the amino acid sequence
Molecular weight: 60000 Da (x * 60000, about, SDS-PAGE, x * 61486, calculated from the amino acid sequence); 61486 Da (x * 60000, about, SDS-PAGE, x * 61486, calculated from the amino acid sequence)
Temperature optimum: 25 °C (assay at)
Cloning: expression in Escherichia coli BL21(DE3)
Purification: wild-type, C221E/C222A and C221A/C222A double mutant YPDC
Names used: YPDC

Sergienko, E.A.; Jordan, F. Yeast pyruvate decarboxylase tetramers can dissociate into dimers along two interfaces. Hybrids of low-activity D28A (or D28N) and E477Q variants, with substitution of adjacent active center acidic groups from different subunits, display restored activity (2002), Biochemistry, 41, 6164-6169.
Organisms: Saccharomyces cerevisiae
Natural substrates and products: pyruvate -> acetaldehyde + CO2
Substrates and products: not: pyruvamide; pyruvate -> acetaldehyde + CO2 (alternating sites mechanism)
Cofactors: thiamine diphosphate (requirement)
Metals and ions: Mg2+ (cofactor, requirement)
Variants: D28A (active site mutant with very low activity); D28N (active site mutant with very low activity); E477Q (active site mutant with very low activity)
Subunits: homotetramer (dimer of dimers, minimal catalytic unit is a functional dimer, two active sites in the functional dimer act in an antiphase manner during the reaction, with each active site eventually completing the full catalytic cycle, study of subunit dissociation into two types of dimers depending on the experimental conditions and their reassociation)
pH optimum: 6
Temperature optimum: 20 °C (assay at)
Purification: wild-type and D28A, D28N, E477Q mutant YPDC
Renaturation: study of subunit dissociation into two types of dimers depending on the experimental conditions and their reassociation
Names used: YPDC

Neuser, F.; Zorn, H.; Richter, U.; Berger, R.G. Purification, characterisation and cDNA sequencing of pyruvate decarboxylase from Zygosaccharomyces bisporus (2000), Biol. Chem., 381, 349-353.
Organisms: Zygosaccharomyces bisporus, Zygosaccharomyces bisporus CBS 702
Protein: pdc1 (Q9UUT6) [Zygosaccharomyces bisporus, Zygosaccharomyces bisporus CBS 702]
Natural substrates and products: pyruvate -> acetaldehyde + CO2 (key enzyme in alcoholic fermentation) [Zygosaccharomyces bisporus, Zygosaccharomyces bisporus CBS 702]
Substrates and products: nonoxidative decarboxylation of pyruvate and other 2-oxo-acids [Zygosaccharomyces bisporus, Zygosaccharomyces bisporus CBS 702]; Phenylpyruvate -> Phenylacetaldehyde + CO2 [Zygosaccharomyces bisporus, Zygosaccharomyces bisporus CBS 702]; phenylpyruvate + acetaldehyde -> 3-hydroxy-1-phenyl-butan-2-one + CO2 (enzyme catalyzes a carboligation as side reaction) [Zygosaccharomyces bisporus, Zygosaccharomyces bisporus CBS 702]; pyruvate -> acetaldehyde + CO2 [Zygosaccharomyces bisporus, Zygosaccharomyces bisporus CBS 702]; pyruvate + phenylacetaldehyde -> 3-hydroxy-4-phenyl-butan-2-one + CO2 (enzyme catalyzes a carboligation as side reaction) [Zygosaccharomyces bisporus]
Cofactors: thiamine diphosphate [Zygosaccharomyces bisporus]
Metals and ions: Mg2+ (cofactor) [Zygosaccharomyces bisporus]
Activators (+): pyruvate (substrate activation) [Zygosaccharomyces bisporus]
Inhibitors (-): phenylpyruvate (10 mM, 81% inhibition) [Zygosaccharomyces bisporus]; pyruvate (substrate inhibition above 25 mM) [Zygosaccharomyces bisporus]
KM: 1.73 mM for pyruvate (pH 6, 25°C, sigmoidal dependence of the reaction rate from substrate concentration, Hill coefficient 2.10) [Zygosaccharomyces bisporus]
Subunits: homotetramer (alpha4, 4 * 61000, SDS-PAGE, 4 * 61600, amino acid sequence) [Zygosaccharomyces bisporus]
Molecular weight: 61000 Da (alpha4, 4 * 61000, SDS-PAGE, 4 * 61600, amino acid sequence) [Zygosaccharomyces bisporus]; 61600 Da (alpha4, 4 * 61000, SDS-PAGE, 4 * 61600, amino acid sequence) [Zygosaccharomyces bisporus]; 244000 Da (active enzyme, gel filtration) [Zygosaccharomyces bisporus]
pH optimum: 6 (assay at) [Zygosaccharomyces bisporus]
Temperature optimum: 25 °C (assay at) [Zygosaccharomyces bisporus]
Storage: -20°C, concentrated PDC, buffered solution containing thiamine diphosphate and MgSO4, several months, stable [Zygosaccharomyces bisporus]
Cloning: cDNA sequence [Zygosaccharomyces bisporus]
Purification: 41fold [Zygosaccharomyces bisporus]
Names used: ZbPDC [Zygosaccharomyces bisporus]

Hajipour, G.; Schowen, K.B.; Schowen, R.L. The linkage of catalysis and regulation in enzyme action: oxidative diversion in the hysteretically regulated yeast pyruvate decarboxylase (1999), Bioorg. Med. Chem., 7, 887-894.
Organisms: Saccharomyces cerevisiae
Reaction and mechanism: a 2-oxo carboxylate = an aldehyde + CO2 (catalytic mechanism)
Natural substrates and products: pyruvate -> acetaldehyde + CO2 (enzyme occupies the branch point between the oxidative metabolism of carbohydrates through the tricarboxylic acid cycle/electron-transport chain and the fermentative metabolism, hysteretically regulated by pyruvate)
Substrates and products: fluoropyruvate -> ?; oxidative diversion of the decarboxylation of pyruvate by 2,6-dichlorophenolindophenol, which traps a carbanionic intermediate and diverts the product from acetaldehyde to acetate, kinetics; pyruvate -> acetaldehyde + CO2 (catalytic cycle, 3 domains: a diphosphate-binding domain, a pyrimidine-binding domain and a regulatory domain, model for enzyme regulation)
Cofactors: thiamine diphosphate (thiamine diphosphate-dependent enzyme, a diphosphate-binding domain and a pyrimidine-binding domain serve to anchor the cofactor with its thiazolium C2-H bond directed toward the presumed pyruvate binding site, catalytic mechanism)
Inhibitors (-): 2,6-dichlorophenolindophenol (0.1 mM, weak inhibition)
KM: kinetic data
Names used: SCPDC

Killenberg-Jabs, M.; Kern, G.; Hubner, G.; Golbik, R. Folding and stability of different oligomeric states of thiamin diphosphate dependent homomeric pyruvate decarboxylase (2002), Biophys. Chem., 96, 259-271.
Organisms: Saccharomyces cerevisiae
Protein: recombinant homomeric, alpha-only, PDC1
Natural substrates and products: pyruvate -> acetaldehyde + CO2 (enzyme within the glycolytic pathway in fermenting cells)
Substrates and products: pyruvate -> acetaldehyde + CO2
Cofactors: thiamine diphosphate (coenzyme, bound in the interface between two subunits, binds pH-dependently)
Metals and ions: Mg2+ (essential for activity, coordinated in the active site at the diphosphate moiety of the coenzyme thiamine diphosphate, also able to coordinate to other specific functional groups than in the active site region, stabilizes the monomeric state of enzyme)
Inhibitors (-): Guanidinium chloride (6 M, denaturates); Urea (8 M, denaturates)
Subunits: dimer (catalytically active form); heterotetramer (native, catalytically active form, dimer of dimers); monomer (1 * 60000, alpha subunit, catalytically inactive form); different oligomeric states, tetramers, dimers and monomers, of enzyme occur under defined conditions, unfolding kinetics, tetramers dissociate via a stable dimeric state into monomers
Molecular weight: 60000 Da (1 * 60000, alpha subunit, catalytically inactive form); 240000 Da (native tetrameric PDC)
Thermal stability: 10-95 °C (thermal denaturation study)
Purification: recombinant homomeric, alpha-only, PDC1
Renaturation: unfolding and folding kinetics after treatment with urea, reactivation study in terms of dependence on different conditions and additives, reactivation of homomeric PDC requires both refolding to monomers and their correct association to enzymatically active dimers or tetramers
Names used: PDC1

Goetz, G.; Iwan, P.; Hauer, B.; Breuer, M.; Pohl, M. Continuous production of (R)-phenylacetylcarbinol in an enzyme-membrane reactor using a potent mutant of pyruvate decarboxylase from Zymomonas mobilis (2001), Biotechnol. Bioeng., 74, 317-325.
Organisms: Saccharomyces cerevisiae, Zymomonas mobilis
Reaction and mechanism: a 2-oxo carboxylate = an aldehyde + CO2 (catalyzes the carboligation of 2 aldehydes as a side reaction, mechanisms of both reactions) [Saccharomyces cerevisiae]; a 2-oxo carboxylate = an aldehyde + CO2 (catalyzes the carboligation of 2 aldehydes as a side reaction, mechanisms of both reactions, thermodynamic data) [Zymomonas mobilis]
Substrates and products: acetaldehyde + acetaldehyde -> acetoin (carboligation of 2 aldehydes as a side reaction of PDC) [Saccharomyces cerevisiae, Zymomonas mobilis]; acetaldehyde + benzaldehyde -> (R)-1-phenyl-1-hydroxy-propane-2-one (carboligation of 2 aldehydes as a side reaction of PDC, high carboligase activity, more active than PDC from Zymomonas mobilis; product: (R)-phenylacetylcarbinol) [Saccharomyces cerevisiae]; acetaldehyde + benzaldehyde -> (R)-1-phenyl-1-hydroxy-propane-2-one (carboligation of 2 aldehydes as a side reaction of PDC, less active than PDC from Saccharomyces cerevisiae; product: (R)-phenylacetylcarbinol) [Zymomonas mobilis]; pyruvate -> acetaldehyde + CO2 (nonoxidative decarboxylation, main reaction) [Saccharomyces cerevisiae, Zymomonas mobilis]
Inhibitors (-): acetaldehyde (inhibits, more resistant than PDC from Zymomonas mobilis, 8 mM, 2h, stable) [Saccharomyces cerevisiae]; acetaldehyde (0.4 mM, inactivates) [Zymomonas mobilis]; benzaldehyde (inhibits formation of (R)-1-phenyl-1-hydroxy-propane-2-one) [Zymomonas mobilis]; no product inhibition by (R)-1-phenyl-1-hydroxy-propane-2-one [Zymomonas mobilis]; PO43- [Saccharomyces cerevisiae]
KM: kinetic data, kinetic model [Zymomonas mobilis]
Variants: W392M (higher carboligase/(R)-phenylacetylcarbinol-producing activity, more stable and higher resistance towards acetaldehyde than wild-type PDC) [Zymomonas mobilis]
pH optimum: 6.5 (assay at) [Saccharomyces cerevisiae]; 6.5-7 (carboligation of acetaldehyde and benzaldehyde, optimal activity in potassium phosphate buffer) [Zymomonas mobilis]
Temperature optimum: 25 °C (assay at) [Saccharomyces cerevisiae, Zymomonas mobilis]
Temperature range: 20-30 °C (only slightly differing catalytic activity in the range, +/-10% relative to 25°C) [Zymomonas mobilis]
Thermal stability: 25 °C (rapidly inactivated at) [Saccharomyces cerevisiae]; 30 °C (rapidly inactivated at) [Saccharomyces cerevisiae]
Stability: low stability in the isolated state, less stable than PDC from Zymomonas mobilis [Saccharomyces cerevisiae]; more stable than PDC from Saccharomyces cerevisiae, stirring deactivates significantly [Zymomonas mobilis]
Cloning: expression of wild-type and W392M mutant PDC in Escherichia coli K12 [Zymomonas mobilis]
Application: synthesis (synthesis of (R)-phenylacetylcarbinol from cheap substrates in an aqueous reaction system by W392M mutant PDC, alternative strategy to the current fermentative process free of any unwanted by-product) [Zymomonas mobilis]
Names used: PDCS.c. [Saccharomyces cerevisiae]; PDCZ.m. [Zymomonas mobilis]

Shiao, T.L.; Ellis, M.H.; Dolferus, R.; Dennis, E.S.; Doran, P.M. Overexpression of alcohol dehydrogenase or pyruvate decarboxylase improves growth of hairy roots at reduced oxygen concentrations (2002), Biotechnol. Bioeng., 77, 455-461.
Organisms: Arabidopsis thaliana
Protein: PDC2 (Q9FFT4) (ecotype C24)
Natural substrates and products: pyruvate -> acetaldehyde + CO2 (ethanol fermentation pathway, involved in anaerobic metabolism)
Substrates and products: pyruvate -> acetaldehyde + CO2
pH optimum: 6 (assay at)
Temperature optimum: 25 °C (assay at)
Cloning: PDC2 gene, overexpression improves the tolerance of hairy roots to low oxygen conditions
Names used: PDC2

Lu, G.; Dobritzsch, D.; Baumann, S.; Schneider, G.; Konig, S. The structural basis of substrate activation in yeast pyruvate decarboxylase. A crystallographic and kinetic study (2000), Eur. J. Biochem., 267, 861-868.
Organisms: Saccharomyces cerevisiae, Saccharomyces cerevisiae WS34/70
Natural substrates and products: pyruvate -> acetaldehyde + CO2 (penultimate step in the alcoholic fermentation process) [Saccharomyces cerevisiae, Saccharomyces cerevisiae WS34/70]
Substrates and products: pyruvate -> acetaldehyde + CO2 (4 active sites in the tetramer, enzyme structure) [Saccharomyces cerevisiae, Saccharomyces cerevisiae WS34/70]
Cofactors: thiamine diphosphate (requirement) [Saccharomyces cerevisiae]
Metals and ions: Mg2+ (cofactor) [Saccharomyces cerevisiae]
Activators (+): Pyruvamide (activator, 2 binding sites per dimer, mode of binding, a disorder-order transition of two active-site loop regions is a key event in the activation process, kinetic data, mechanism) [Saccharomyces cerevisiae]; pyruvate (substrate activation, mechanism) [Saccharomyces cerevisiae]
Specific activity: 43-46 µmol/min/mg (pH 6, 30°C) [Saccharomyces cerevisiae]
Subunits: tetramer (enzyme structure, differences in the tetramer assembly of form A and B PDC, form A is the native PDC) [Saccharomyces cerevisiae]
pH optimum: 6 (assay at) [Saccharomyces cerevisiae]
Temperature optimum: 30 °C (assay at) [Saccharomyces cerevisiae]
Crystal structure: PDC complex with pyruvamide [Saccharomyces cerevisiae]

Killenberg-Jabs, M.; Jabs, A.; Lilie, H.; Golbik, R.; Hubner, G. Active oligomeric states of pyruvate decarboxylase and their functional characterization (2001), Eur. J. Biochem., 268, 1698-1704.
Organisms: Saccharomyces cerevisiae
Natural substrates and products: pyruvate -> acetaldehyde + CO2 (enzyme within the glycolytic pathway in fermenting cells)
Substrates and products: pyruvate -> acetaldehyde + CO2
Cofactors: thiamine diphosphate (requirement, tetramer binds 4 molecules, at the interface between two monomers involving the alpha and gamma domains, tightly bound at pH 6, dissociates reversibly above pH 7)
Metals and ions: Mg2+ (cofactor, tetramer binds 4 Mg2+ ions, tightly bound at pH 6, dissociates reversibly above pH 7)
Activators (+): pyruvate (allosteric substrate activation, kinetics of dimeric and tetrameric enzyme)
Specific activity: no difference in specific activity of dimeric and tetrameric enzyme state
Subunits: homodimer (2 * 60000, smallest enzymatically active unit, PDC consists of dimers and tetramers under physiological conditions, subunit interactions, SDS-PAGE); homotetramer (4 * 60000, native, active enzyme state, dimer of dimers, PDC consists of dimers and tetramers under physiological conditions, subunit interactions, SDS-PAGE); monomer (1 * 60000, catalytically inactive enzyme state, SDS-PAGE); treatment with 0.5 M urea results in dimeric, with 2 M urea in monomeric enzyme state
Molecular weight: 60000 Da (1 * 60000, catalytically inactive enzyme state, SDS-PAGE); 60000 Da (2 * 60000, smallest enzymatically active unit, PDC consists of dimers and tetramers under physiological conditions, subunit interactions, SDS-PAGE); 60000 Da (4 * 60000, native, active enzyme state, dimer of dimers, PDC consists of dimers and tetramers under physiological conditions, subunit interactions, SDS-PAGE); 240000 Da (tetramer)
pH optimum: 6.8 (dimer and tetramer)
Organic solvents: urea (treatment with 0.5 M urea results in dimeric, with 2 M urea in monomeric enzyme state)
Crystal structure: X-ray crystallography structure
Names used: PDC

Krieger, F.; Spinka, M.; Golbik, R.; Hubner, G.; Konig, S. Pyruvate decarboxylase from Kluyveromyces lactis. An enzyme with an extraordinary substrate activation behaviour (2002), Eur. J. Biochem., 269, 3256-3263.
Organisms: Kluyveromyces lactis, Kluyveromyces lactis JA-6
Reaction and mechanism: a 2-oxo carboxylate = an aldehyde + CO2 (catalytic mechanism) [Kluyveromyces lactis]
Natural substrates and products: pyruvate -> acetaldehyde + CO2 (key enzyme at the branching point of alcoholic fermentation and respiration, expression at high glucose and low oxygen concentration) [Kluyveromyces lactis, Kluyveromyces lactis JA-6]
Substrates and products: pyruvate -> acetaldehyde + CO2 (catalytic mechanism, contains catalytic and regulatory pyruvate binding site) [Kluyveromyces lactis, Kluyveromyces lactis JA-6]
Cofactors: thiamine diphosphate (requirement) [Kluyveromyces lactis]
Metals and ions: Mg2+ (cofactor, requirement) [Kluyveromyces lactis]
Activators (+): Pyruvamide (artificial activator) [Kluyveromyces lactis]; pyruvate (concentration-dependent substrate activation, minimum at 1.5 mM, mechanism, kinetics) [Kluyveromyces lactis]
Inhibitors (-): Pyruvamide (mixed type inhibitor) [Kluyveromyces lactis]; pyruvate (weak substrate inhibition, above 100 mM) [Kluyveromyces lactis]
Ki: 1200 mM for pyruvate (pH 6, 30°C) [Kluyveromyces lactis]
KM: kinetic studies [Kluyveromyces lactis]; 0.24 mM for pyruvate (pH 6, 30°C) [Kluyveromyces lactis]
kcat: 40 s-1 for pyruvate (pH 6, 30°C, enzyme monomer) [Kluyveromyces lactis]
Localisation: cytosol [Kluyveromyces lactis]
Subunits: tetramer (4 * 61500, mass spectrometry, SDS-PAGE, 4 * 61821, calculated from the amino acid sequence) [Kluyveromyces lactis]
Molecular weight: 61500 Da (4 * 61500, mass spectrometry, SDS-PAGE, 4 * 61821, calculated from the amino acid sequence) [Kluyveromyces lactis]; 61821 Da (4 * 61500, mass spectrometry, SDS-PAGE, 4 * 61821, calculated from the amino acid sequence) [Kluyveromyces lactis]; 200000 Da (about, gel filtration) [Kluyveromyces lactis]
pH optimum: 6 (assay at) [Kluyveromyces lactis]
Temperature optimum: 30 °C (assay at) [Kluyveromyces lactis]
Names used: KlPDC [Kluyveromyces lactis]

Tylicki, A.; Lempicka, A.; Romaniuk-Demonchaux, K.; Czerniecki, J.; Dobrzyn, P.; Strumilo, S. Effect of oxythiamin on growth rate, survival ability and pyruvate decarboxylase activity in Saccharomyces cerevisiae (2003), J. Basic Microbiol., 43, 522-529.
Organisms: Saccharomyces cerevisiae
Natural substrates and products: pyruvate -> acetaldehyde + CO2 (key role in the alcoholic fermentation process)
Substrates and products: pyruvate -> acetaldehyde + CO2
Cofactors: thiamine diphosphate (prosthetic group)
Activators (+): growth on a medium with oxythiamine increases enzyme activity, but may be in response to an earlier inhibition of enzyme leading to an accumulation of pyruvate, which induces the biosynthesis of enzyme apoform
Inhibitors (-): growth on a medium with oxythiamine increases enzyme activity, but may be in response to an earlier inhibition of enzyme leading to an accumulation of pyruvate, which induces the biosynthesis of enzyme apoform
Specific activity: activity in cell extracts grown on different media estimated with and without exogenous thiamine diphosphate

Talarico, L.A.; Ingram, L.O.; Maupin-Furlow, J.A. Production of the gram-positive Sarcina ventriculi pyruvate decarboxylase in Escherichia coli (2001), Microbiology, 147, 2425-2435.
Organisms: Sarcina ventriculi, Sarcina ventriculi Goodsir / ATCC 55887
Protein: ipdC_2 (Q93EN4) [Sarcina ventriculi, Sarcina ventriculi Goodsir / ATCC 55887]
Natural substrates and products: pyruvate -> acetaldehyde + CO2 (during growth in acidic environments, where acetate is toxic, expression of PDC serves to direct the flow of pyruvate into ethanol during fermentation) [Sarcina ventriculi, Sarcina ventriculi Goodsir / ATCC 55887]
Substrates and products: pyruvate -> acetaldehyde + CO2 (nonoxidative decarboxylation) [Sarcina ventriculi, Sarcina ventriculi Goodsir / ATCC 55887]
Cofactors: thiamine diphosphate (bound with high affinity at slightly acidic pH) [Sarcina ventriculi]
Metals and ions: Mg2+ (cofactor, bound with high affinity at slightly acidic pH) [Sarcina ventriculi]
Activators (+): pyruvate (substrate activator is allosterically bound to enzyme, mechanism) [Sarcina ventriculi]
Inhibitors (-): maleate buffer (inhibits at low pyruvate concentrations) [Sarcina ventriculi]; not inhibited by 25 mM EGTA or EDTA, at 37°C, pH 6.5, 90 min, without cofactors [Sarcina ventriculi]
KM: 2.8 mM for pyruvate (pH 6.5, potassium MES buffer, two affinities for pyruvate, sigmoidal kinetics) [Sarcina ventriculi]; 10 mM for pyruvate (pH 6.5, sodium hydrogen maleate buffer, two affinities for pyruvate, sigmoidal kinetics) [Sarcina ventriculi]
Localisation: soluble (recombinant PDC, expressed in Escherichia coli) [Sarcina ventriculi]
Subunits: homotetramer (4 * 58000, recombinant PDC, pH 6.5, SDS-PAGE) [Sarcina ventriculi]
Molecular weight: 58000 Da (4 * 58000, recombinant PDC, pH 6.5, SDS-PAGE) [Sarcina ventriculi]; 235000 Da (recombinant PDC, pH 6.5, gel filtration) [Sarcina ventriculi]
pH optimum: 6.3-6.7 [Sarcina ventriculi]
pI: 5.2 (calculated from the sequence) [Sarcina ventriculi]
Thermal stability: 42 °C (in presence of 1 mM thiamine diphosphate, 1 mM Mg2+, pH 6.5, stable up to) [Sarcina ventriculi]; 50 °C (60-90 min, complete loss of activity) [Sarcina ventriculi]
Cloning: pdc gene, sequencing, expression in Escherichia coli BL-21-CodonPlus-RIL containing plasmid pSJS1240 [Sarcina ventriculi]
Purification: 136fold, recombinant PDC, expressed in Escherichia coli [Sarcina ventriculi]
Names used: PDC [Sarcina ventriculi]